MNXR193787: reaction in the MetaNetX namespace

Reaction: alpha3-methoxyxanthommatin + H(+) + methanol = alpha3,alpha11-dimethoxyxanthommatin + H2O
Mass and charge balanced.
Compounds:
- alpha3-methoxyxanthommatin (MNXM1132834; metacycM:CPD-24274), C21H14N3O8, charge -1, SMILES COC(=O)C1=CC([O-])=C2C(=N1)C(=O)C=C1OC3=C(N=C12)C(C(=O)C[C@H]([NH3+])C(=O)[O-])=CC=C3
- H(+) (MNXM1; mnx:PROTON), H, charge 1, SMILES [H+]
- methanol (MNXM729799; chebi:17790), CH4O, charge 0, SMILES [H]OC([H])([H])[H]
- alpha3,alpha11-dimethoxyxanthommatin (MNXM1132835; metacycM:CPD-24275), C22H17N3O8, charge 0, SMILES COC(=O)C1=CC([O-])=C2C(=N1)C(=O)C=C1OC3=C(N=C12)C(C(=O)C[C@H]([NH3+])C(=O)OC)=CC=C3
- H2O (WATER; mnx:WATER), H2O, charge 0, SMILES [H]O[H]

The same reaction in each source database:
- MetaCyc RXN-22277: alpha3-methoxyxanthommatin + methanol + H+ => alpha3,alpha11-dimethoxyxanthommatin + H2O
